Text mining of the figure suggests these Mus musculus genes: oh, Hc, Cdh1, Cdh2

Caption: Mechanism of suppression of FN-induced EMT by cirsiliol in B16F10 metastatic melanoma cells. FN activated PI3K/Akt phosphorylation which, in turn, might have upregulated Twist and Snail (independently or via NFκB p65). Snail itself or through interaction with Twist might have suppressed E-cadherin. Cirsiliol was effective in inhibiting phosphorylation of the PI3K/Akt pathway, which in turn caused downregulation N-cadherin and upregulation of E-cadherin. The signaling pathways indicated within the red dotted line box are already established mechanisms. FN, fibronectin; ⊥, pathways inhibited by cirsiliol; → unidirectional mode of action; ↔, bidirectional mode of action.
Paper: Cirsiliol Suppressed Epithelial to Mesenchymal Transition in B16F10 Malignant Melanoma Cells through Alteration of the PI3K/Akt/NF-κB Signaling Pathway. Priyanka Prasad, et al. Int J Mol Sci. 2019 Feb;20(3):608. PMC6386903, F8
Pathway figure: Mechanism of suppression of FN-induced EMT by cirsiliol in B16F10 metastatic melanoma cells
